Organism: Saccharolobus islandicus (strain M.16.27) (Sulfolobus islandicus)

Sub-pathway: UDP from UMP (UMPK route)
Step 1 of 1: Uridylate kinase, gene pyrH (M1627_1297), UniProt C3N5A5, EC 2.7.4.22
  UMP + ATP = UDP + ADP [RHEA:24400]
  Regulation: Inhibited by UTP.
  Location: Cytoplasm
  Function: Catalyzes the reversible phosphorylation of UMP to UDP.
  Evidence for the pathway: by sequence model

Pathway: CTP biosynthesis via de novo pathway (pyrimidine metabolism) in Saccharolobus islandicus (strain M.16.27) (Sulfolobus islandicus).
